mcu (ZFIN:ZDB-GENE-061013-24)
Organism: Danio rerio
Type: Gene Ontology causal activity model

Annotated activities:
- mcu acts causally upstream of or within actin filament organization [PMID 23942336]
- mcu acts causally upstream of or within convergent extension involved in gastrulation [PMID 23942336]
- mcu acts causally upstream of or within calcium import into the mitochondrion [PMID 29995857]
- mcu acts causally upstream of or within regulation of heart contraction [PMID 25588501]
- mcu acts causally upstream of or within mitochondrial calcium ion homeostasis [PMID 31548178]
- mcu acts causally upstream of or within chordate embryonic development [PMID 23942336]